MNXR143373: Demand for 1D-Myo-Inositol 1,3,4-Trisphosphate

Reaction: 1D-myo-inositol 1,3,4-trisphosphate (MNXM1103586) [side 1] = 1D-myo-inositol 1,3,4-trisphosphate (MNXM1103586) [side 2]
Mass and charge balanced. Transport between compartments.

The same reaction in each source database:
- BiGG SK_mi134p_c (Demand for 1D-Myo-Inositol 1,3,4-Trisphosphate): 1D-myo-Inositol 1,3,4-trisphosphate [model boundary] = 1D-myo-Inositol 1,3,4-trisphosphate [cytosol]
